HTCS_Fru regulon
Bacteroides ovatus ATCC 8483, RegPrecise 3

Biological process: Fructosides utilization; Fructose utilization
Effector: Fructose
Regulator family: [Other]
Regulator locus tag: BACOVA_04496
Regulog: HTCS_Fru - Bacteroidaceae
Regulator type: Transcription factor
Size: 4 genes in 3 operons
Method: comparative genomics reconstruction; positions are relative to the first gene's start codon

Regulated operons:
- scrB. Site: GTAACATTT-(12)-GAAACAAAA at -121 (score 8.3). Genes: scrB (BACOVA_04501): Levanase (2,6-beta-D-fructofuranosidase) (EC 3.2.1.65).
- scrL. Site: GTATCAAAT-(12)-GAAACAAAG at -118 (score 7.8). Genes: scrL (BACOVA_04507): Sucrose-6-phosphate hydrolase (EC 3.2.1.26).
- susC_Fru-1-susD_Fru-1. Site: GCAACAAAT-(12)-GAAACATTT at -115 (score 8.1). Genes: susC_Fru-1 (BACOVA_04505): TonB-dependent outer membrane transporter for fructan oligosaccharides; susD_Fru-1 (BACOVA_04504): Outer membrane polysaccharide binding protein for fructan oligosaccharides.
